Type: protein
Organism: Homo sapiens

Curated causal relations that act on it:
1. CDK3 (Cyclin-dependent kinase 3) up-regulates [this protein] by phosphorylation at Thr96 (KFTATMStPDKKASQ).
  Evidence (PMID 24475316; Homo sapiens, HEK-293T cell): In this report, we demonstrate that cyclin e1/cdk3 phosphorylates lin-9 on thr-96. Mutating thr-96 to alanine inhibits activation of cyclins a2 and b1 promoters, whereas a phosphomimetic asp mutant strongly activates their promoters and triggers accelerated entry into g2/m phase in 293t cells.
2. CyclinE1/CDK3 (complex: CCNE1, CDK3) up-regulates the activity of [this protein] by phosphorylation at Thr96 (KFTATMStPDKKASQ).
  Evidence (PMID 24475316; Homo sapiens, HEK-293T cell): In this report, we demonstrate that cyclin e1/cdk3 phosphorylates lin-9 on thr-96. Mutating thr-96 to alanine inhibits activation of cyclins a2 and b1 promoters, whereas a phosphomimetic asp mutant strongly activates their promoters and triggers accelerated entry into g2/m phase in 293t cells.

Regulated entity: LIN9
Identifier: Q5TKA1
Protein name: Protein lin-9 homolog